1-O,6-O-Digalloyl-beta-D-glucose (cpd02532) in ModelSEED biochemistry

formula C20H20O14, charge 0, mass 484.0; SMILES O=C(OC[C@H]1O[C@@H](OC(=O)c2cc(O)c(O)c(O)c2)[C@H](O)[C@@H](O)[C@@H]1O)c1cc(O)c(O)c(O)c1; InChIKey LYGRISUQIZNHGM-IVABAYMNSA-N

Synonyms: 1,6-bis-O-(3,4,5-trihydroxybenzoyl)-beta-D-glucopyranose; 1,6-bis-O-galloyl-beta-D-glucose; 3,4,5-trihydroxybenzoic acid [3,4,5-trihydroxy-6-(3,4,5- trihydroxybenzoyl)oxy-tetrahydropyran-2-yl]methyl ester

KEGG C04101; MetaCyc 1-O6-O-DIGALLOYL-BETA-D-GLUCOSE; ChEBI 15723

Formed in:
- 2 beta-Glucogallin <=> D-Glucose + 1-O,6-O-Digalloyl-beta-D-glucose (rxn00039, EC 2.3.1.90)
- 2 beta-Glucogallin <=> beta-D-Glucose + 1-O,6-O-Digalloyl-beta-D-glucose (rxn15012, EC 2.3.1.90)
- 2 beta-Glucogallin <=> 1-O,6-O-Digalloyl-beta-D-glucose + alpha-D-Glucose (rxn15013, EC 2.3.1.90)
Consumed in:
- beta-Glucogallin + 1-O,6-O-Digalloyl-beta-D-glucose <=> beta-D-Glucose + 1-O,2-O,6-O-Trigalloyl-beta-D-glucose (rxn25101, EC 2.3.1.-)
- 2 1-O,6-O-Digalloyl-beta-D-glucose <=> 1-O,2-O,6-O-Trigalloyl-beta-D-glucose + 6-O-galloylglucose (rxn25103, EC 2.3.1.-)
- beta-Glucogallin + 1-O,6-O-Digalloyl-beta-D-glucose <=> D-Glucose + 1-O,2-O,6-O-Trigalloyl-beta-D-glucose (rxn48435)